Pathway: polypeptide chain elongation
Organism: Acidithiobacillus ferrooxidans (strain ATCC 23270 / DSM 14882 / CIP 104768 / NCIMB 8455) (Ferrobacillus ferrooxidans (strain ATCC 23270))

Class: Protein biosynthesis

Member: Elongation factor P, gene efp (AFE_0851), UniProt B7J6R6
  Location: Cytoplasm
  Function: Involved in peptide bond synthesis. Alleviates ribosome stalling that occurs when 3 or more consecutive Pro residues or the sequence PPG is present in a protein, possibly by augmenting the peptidyl transferase activity of the ribosome. Modification of Lys-33 is required for alleviation.
  Evidence for the pathway: by sequence model
